STM_v1_0: Transport Inner Membrane (part 1 of 2)
Organism: Salmonella enterica subsp. enterica serovar Typhimurium str. LT2
298 reactions and 198 genes.

1. 1,2 diacylglycerol transport via flipping (periplasm to cytoplasm, n-C12:0)
   1,2-Diacyl-sn-glycerol (didodecanoyl, n-C12:0) [periplasm] -> 1,2-Diacyl-sn-glycerol (didodecanoyl, n-C12:0) [cytosol]

2. 1,2 diacylglycerol transport via flipping (periplasm to cytoplasm, n-C14:0)
   1,2-Diacyl-sn-glycerol (ditetradecanoyl, n-C14:0) [periplasm] -> 1,2-Diacyl-sn-glycerol (ditetradecanoyl, n-C14:0) [cytosol]

3. 1,2 diacylglycerol transport via flipping (periplasm to cytoplasm, n-C14:1)
   1,2-Diacyl-sn-glycerol (ditetradec-7-enoyl, n-C14:1) [periplasm] -> 1,2-Diacyl-sn-glycerol (ditetradec-7-enoyl, n-C14:1) [cytosol]

4. 1,2 diacylglycerol transport via flipping (periplasm to cytoplasm, n-C16:0)
   1,2-Diacyl-sn-glycerol (dihexadecanoyl, n-C16:0) [periplasm] -> 1,2-Diacyl-sn-glycerol (dihexadecanoyl, n-C16:0) [cytosol]

5. 2,3-diaminopropionate transport in via proton symport
   2,3-diaminopropionate [periplasm] + H+ [periplasm] -> 2,3-diaminopropionate [cytosol] + H+ [cytosol]

6. 1,2 diacylglycerol transport via flipping (periplasm to cytoplasm, n-C16:1)
   1,2-Diacyl-sn-glycerol (dihexadec-9-enoyl, n-C16:1) [periplasm] -> 1,2-Diacyl-sn-glycerol (dihexadec-9-enoyl, n-C16:1) [cytosol]

7. 1,2 diacylglycerol transport via flipping (periplasm to cytoplasm, n-C18:0)
   1,2-Diacyl-sn-glycerol (dioctadecanoyl, n-C18:0) [periplasm] -> 1,2-Diacyl-sn-glycerol (dioctadecanoyl, n-C18:0) [cytosol]

8. 1,2 diacylglycerol transport via flipping (periplasm to cytoplasm, n-C18:1)
   1,2-Diacyl-sn-glycerol (dioctadec-11-enoyl, n-C18:1) [periplasm] -> 1,2-Diacyl-sn-glycerol (dioctadec-11-enoyl, n-C18:1) [cytosol]

9. (R)-Propane-1,2-diol facilitated transport (periplasm)
   (R)-Propane-1,2-diol [periplasm] <-> (R)-Propane-1,2-diol [cytosol]
   Genes: pduF

10. (S)-Propane-1,2-diol facilitated transport (periplasm)
   (S)-Propane-1,2-diol [periplasm] <-> (S)-Propane-1,2-diol [cytosol]
   Genes: pduF

11. 2-Acyl-sn-glycero-3-phosphatidate (n-C12:0) transporter via facilitated diffusion (periplasm)
   2-dodecanoyl-sn-glycerol 3-phosphate [periplasm] -> 2-dodecanoyl-sn-glycerol 3-phosphate [cytosol]
   Genes: ygeD

12. 2-Acyl-sn-glycero-3-phosphatidate (n-C14:0) transporter via facilitated diffusion (periplasm)
   2-tetradecanoyl-sn-glycerol 3-phosphate [periplasm] -> 2-tetradecanoyl-sn-glycerol 3-phosphate [cytosol]
   Genes: ygeD

13. 2-Acyl-sn-glycero-3-phosphatidate (n-C14:1) transporter via facilitated diffusion (periplasm)
   2-tetradec-7-enoyl-sn-glycerol 3-phosphate [periplasm] -> 2-tetradec-7-enoyl-sn-glycerol 3-phosphate [cytosol]
   Genes: ygeD

14. 2-Acyl-sn-glycero-3-phosphatidate (n-C16:0) transporter via facilitated diffusion (periplasm)
   2-hexadecanoyl-sn-glycerol 3-phosphate [periplasm] -> 2-hexadecanoyl-sn-glycerol 3-phosphate [cytosol]
   Genes: ygeD

15. 2-Acyl-sn-glycero-3-phosphatidate (n-C16:1) transporter via facilitated diffusion (periplasm)
   2-hexadec-9-enoyl-sn-glycerol 3-phosphate [periplasm] -> 2-hexadec-9-enoyl-sn-glycerol 3-phosphate [cytosol]
   Genes: ygeD

16. 2-Acyl-sn-glycero-3-phosphatidate (n-C18:0) transporter via facilitated diffusion (periplasm)
   2-octadecanoyl-sn-glycerol 3-phosphate [periplasm] -> 2-octadecanoyl-sn-glycerol 3-phosphate [cytosol]
   Genes: ygeD

17. 2-Acyl-sn-glycero-3-phosphatidate (n-C18:1) transporter via facilitated diffusion (periplasm)
   2-octadec-11-enoyl-sn-glycerol 3-phosphate [periplasm] -> 2-octadec-11-enoyl-sn-glycerol 3-phosphate [cytosol]
   Genes: ygeD

18. 1,4-alpha-D-glucan transport via ABC system (periplasm)
   1,4-alpha-D-glucan [periplasm] + ATP [cytosol] + H2O [cytosol] -> 1,4-alpha-D-glucan [cytosol] + ADP [cytosol] + H+ [cytosol] + Phosphate [cytosol]
   Genes: malE and malF and malG and malK

19. 2-Acyl-sn-glycero-3-phosphoethanolamine (n-C12:0) transporter via facilitated diffusion (periplasm)
   2-Acyl-sn-glycero-3-phosphoethanolamine (n-C12:0) [periplasm] -> 2-Acyl-sn-glycero-3-phosphoethanolamine (n-C12:0) [cytosol]
   Genes: ygeD

20. 2-Acyl-sn-glycero-3-phosphoethanolamine (n-C14:0) transporter via facilitated diffusion (periplasm)
   2-Acyl-sn-glycero-3-phosphoethanolamine (n-C14:0) [periplasm] -> 2-Acyl-sn-glycero-3-phosphoethanolamine (n-C14:0) [cytosol]
   Genes: ygeD

21. 2-Acyl-sn-glycero-3-phosphoethanolamine (n-C14:1) transporter via facilitated diffusion (periplasm)
   2-Acyl-sn-glycero-3-phosphoethanolamine (n-C14:1) [periplasm] -> 2-Acyl-sn-glycero-3-phosphoethanolamine (n-C14:1) [cytosol]
   Genes: ygeD

22. 2-Acyl-sn-glycero-3-phosphoethanolamine (n-C16:0) transporter via facilitated diffusion (periplasm)
   2-Acyl-sn-glycero-3-phosphoethanolamine (n-C16:0) [periplasm] -> 2-Acyl-sn-glycero-3-phosphoethanolamine (n-C16:0) [cytosol]
   Genes: ygeD

23. 2-Acyl-sn-glycero-3-phosphoethanolamine (n-C16:1) transporter via facilitated diffusion (periplasm)
   2-Acyl-sn-glycero-3-phosphoethanolamine (n-C16:1) [periplasm] -> 2-Acyl-sn-glycero-3-phosphoethanolamine (n-C16:1) [cytosol]
   Genes: ygeD

24. 2-Acyl-sn-glycero-3-phosphoethanolamine (n-C18:0) transporter via facilitated diffusion (periplasm)
   2-Acyl-sn-glycero-3-phosphoethanolamine (n-C18:0) [periplasm] -> 2-Acyl-sn-glycero-3-phosphoethanolamine (n-C18:0) [cytosol]
   Genes: ygeD

25. 2-Acyl-sn-glycero-3-phosphoethanolamine (n-C18:1) transporter via facilitated diffusion (periplasm)
   2-Acyl-sn-glycero-3-phosphoethanolamine (n-C18:1) [periplasm] -> 2-Acyl-sn-glycero-3-phosphoethanolamine (n-C18:1) [cytosol]
   Genes: ygeD

26. Acetaldehyde reversible transport (periplasm)
   Acetaldehyde [periplasm] <-> Acetaldehyde [cytosol]
   Genes: none (spontaneous)

27. 2-Acyl-sn-glycero-3-phosphoglycerol (n-C12:0) transporter via facilitated diffusion (periplasm)
   2-Acyl-sn-glycero-3-phosphoglycerol (n-C12:0) [periplasm] -> 2-Acyl-sn-glycero-3-phosphoglycerol (n-C12:0) [cytosol]
   Genes: ygeD

28. 2-Acyl-sn-glycero-3-phosphoglycerol (n-C14:0) transporter via facilitated diffusion (periplasm)
   2-Acyl-sn-glycero-3-phosphoglycerol (n-C14:0) [periplasm] -> 2-Acyl-sn-glycero-3-phosphoglycerol (n-C14:0) [cytosol]
   Genes: ygeD

29. 2-Acyl-sn-glycero-3-phosphoglycerol (n-C14:1) transporter via facilitated diffusion (periplasm)
   2-Acyl-sn-glycero-3-phosphoglycerol (n-C14:1) [periplasm] -> 2-Acyl-sn-glycero-3-phosphoglycerol (n-C14:1) [cytosol]
   Genes: ygeD

30. 2-Acyl-sn-glycero-3-phosphoglycerol (n-C16:0) transporter via facilitated diffusion (periplasm)
   2-Acyl-sn-glycero-3-phosphoglycerol (n-C16:0) [periplasm] -> 2-Acyl-sn-glycero-3-phosphoglycerol (n-C16:0) [cytosol]
   Genes: ygeD

31. 2-Acyl-sn-glycero-3-phosphoglycerol (n-C16:1) transporter via facilitated diffusion (periplasm)
   2-Acyl-sn-glycero-3-phosphoglycerol (n-C16:1) [periplasm] -> 2-Acyl-sn-glycero-3-phosphoglycerol (n-C16:1) [cytosol]
   Genes: ygeD

32. 2-Acyl-sn-glycero-3-phosphoglycerol (n-C18:0) transporter via facilitated diffusion (periplasm)
   2-Acyl-sn-glycero-3-phosphoglycerol (n-C18:0) [periplasm] -> 2-Acyl-sn-glycero-3-phosphoglycerol (n-C18:0) [cytosol]
   Genes: ygeD

33. 2-Acyl-sn-glycero-3-phosphoglycerol (n-C18:1) transporter via facilitated diffusion (periplasm)
   2-Acyl-sn-glycero-3-phosphoglycerol (n-C18:1) [periplasm] -> 2-Acyl-sn-glycero-3-phosphoglycerol (n-C18:1) [cytosol]
   Genes: ygeD

34. N-acetylneuraminate proton symport (periplasm)
   N-Acetylneuraminate [periplasm] + H+ [periplasm] -> N-Acetylneuraminate [cytosol] + H+ [cytosol]
   Genes: nanT

35. Adenosine transport in via proton symport (periplasm)
   Adenosine [periplasm] + H+ [periplasm] -> Adenosine [cytosol] + H+ [cytosol]
   Genes: nupG or nupC

36. Adenosine transport in via proton symport (periplasm)
   Adenosine [periplasm] + H+ [periplasm] <-> Adenosine [cytosol] + H+ [cytosol]
   Genes: xapB

37. O-Acetyl-L-serine export via facilitated transport
   O-Acetyl-L-serine [cytosol] -> O-Acetyl-L-serine [periplasm]
   Genes: yfiK or ydeD

38. Acetate reversible transport via proton symport (periplasm)
   Acetate [periplasm] + H+ [periplasm] <-> Acetate [cytosol] + H+ [cytosol]

39. Na+/Acetate symport (periplasm)
   Acetate [periplasm] + Sodium [periplasm] -> Acetate [cytosol] + Sodium [cytosol]
   Genes: yjcG

40. Adenosylcobalamin transport via ABC system (periplasm)
   Adenosylcobalamin [periplasm] + ATP [cytosol] + H2O [cytosol] -> Adenosylcobalamin [cytosol] + ADP [cytosol] + H+ [cytosol] + Phosphate [cytosol]
   Genes: btuC and btuD and btuF

41. Adenine transport via proton symport (reversible) (periplasm)
   Adenine [periplasm] + H+ [periplasm] <-> Adenine [cytosol] + H+ [cytosol]
   Genes: yicE

42. Allantoin transport in via proton symport (periplasm)
   Allantoin [periplasm] + H+ [periplasm] <-> Allantoin [cytosol] + H+ [cytosol]
   Genes: allP

43. 5-Dehydro-D-gluconate transport via proton symport, reversible (periplasm)
   5-Dehydro-D-gluconate [periplasm] + H+ [periplasm] <-> 5-Dehydro-D-gluconate [cytosol] + H+ [cytosol]
   Genes: idnT

44. 2-oxoglutarate reversible transport via symport (periplasm)
   2-Oxoglutarate [periplasm] + H+ [periplasm] <-> 2-Oxoglutarate [cytosol] + H+ [cytosol]
   Genes: kgtP

45. D-alanyl-D-alanine (DalaDala) transport via ABC system (periplasm)
   D-Alanyl-D-alanine [periplasm] + ATP [cytosol] + H2O [cytosol] -> ADP [cytosol] + D-Alanyl-D-alanine [cytosol] + H+ [cytosol] + Phosphate [cytosol]
   Genes: dppA and dppB and dppC and dppD and dppF

46. Aerobactin transport via ABC system (periplasm)
   Aerobactin [periplasm] + ATP [cytosol] + H2O [cytosol] -> ADP [cytosol] + Aerobactin [cytosol] + H+ [cytosol] + Phosphate [cytosol]
   Genes: fhuB and fhuC and fhuD

47. L-alanine transport via ABC system (periplasm)
   L-Alanine [periplasm] + ATP [cytosol] + H2O [cytosol] -> ADP [cytosol] + L-Alanine [cytosol] + H+ [cytosol] + Phosphate [cytosol]
   Genes: livF and livG and livH and livJ and livM

48. L-alanine transport in via proton symport (periplasm)
   L-Alanine [periplasm] + H+ [periplasm] -> L-Alanine [cytosol] + H+ [cytosol]
   Genes: cycA

49. L-alanine transport in via sodium symport (periplasm)
   L-Alanine [periplasm] + Sodium [periplasm] -> L-Alanine [cytosol] + Sodium [cytosol]
   Genes: yaaJ

50. L-asparagine transport via ABC system (periplasm)
   L-Asparagine [periplasm] + ATP [cytosol] + H2O [cytosol] -> ADP [cytosol] + L-Asparagine [cytosol] + H+ [cytosol] + Phosphate [cytosol]

51. L-asparagine reversible transport via proton symport (periplasm)
   L-Asparagine [periplasm] + H+ [periplasm] <-> L-Asparagine [cytosol] + H+ [cytosol]
   Genes: ansP

52. 4-aminobutyrate transport in via proton symport (periplasm)
   4-Aminobutanoate [periplasm] + H+ [periplasm] -> 4-Aminobutanoate [cytosol] + H+ [cytosol]
   Genes: gabP

53. L-Cysteinylglycine (Cys-Gly) transport via ABC system (periplasm)
   ATP [cytosol] + Cys Gly [periplasm] + H2O [cytosol] -> ADP [cytosol] + Cys Gly [cytosol] + H+ [cytosol] + Phosphate [cytosol]
   Genes: dppA and dppB and dppC and dppD and dppF

54. Choline transport via ABC system (periplasm)
   ATP [cytosol] + Choline [periplasm] + H2O [cytosol] -> ADP [cytosol] + Choline [cytosol] + H+ [cytosol] + Phosphate [cytosol]
   Genes: yehW and yehX and yehY and yehZ

55. L-aspartate transport via ABC system (periplasm), EC 3.6.3.21
   L-Aspartate [periplasm] + ATP [cytosol] + H2O [cytosol] -> ADP [cytosol] + L-Aspartate [cytosol] + H+ [cytosol] + Phosphate [cytosol]
   Genes: gltI and gltJ and gltK and gltL

56. Aspartate transport via proton symport (2 H) (periplasm)
   L-Aspartate [periplasm] + 2 H+ [periplasm] -> L-Aspartate [cytosol] + 2 H+ [cytosol]
   Genes: dctA

57. L-aspartate transport in via proton symport (periplasm)
   L-Aspartate [periplasm] + H+ [periplasm] -> L-Aspartate [cytosol] + H+ [cytosol]
   Genes: gltP

58. L-carnitine transport via ABC system (periplasm)
   ATP [cytosol] + L-Carnitine [periplasm] + H2O [cytosol] -> ADP [cytosol] + L-Carnitine [cytosol] + H+ [cytosol] + Phosphate [cytosol]
   Genes: proV and proW and proX

59. L-carnitine outward transport (H+ antiport)
   L-Carnitine [periplasm] + H+ [periplasm] <-> L-Carnitine [cytosol] + H+ [cytosol]
   Genes: proP

60. Carnitine/butyrobetaine antiporter (periplasm)
   L-Carnitine [periplasm] + Gamma-butyrobetaine [cytosol] -> L-Carnitine [cytosol] + Gamma-butyrobetaine [periplasm]
   Genes: caiT

61. Beta-alanine transport in via proton symport (periplasm)
   Beta-Alanine [periplasm] + H+ [periplasm] -> Beta-Alanine [cytosol] + H+ [cytosol]
   Genes: cycA

62. Cobinamide transport via ABC system (uptake, periplasm), EC 3.6.3.33
   ATP [cytosol] + Cobinamide [periplasm] + H2O [cytosol] -> ADP [cytosol] + Cobinamide [cytosol] + H+ [cytosol] + Phosphate [cytosol]
   Genes: btuC and btuD and btuF

63. Cob(1)alamin transport via ABC system (periplasm), EC 3.6.3.33
   ATP [cytosol] + Cob(I)alamin [periplasm] + H2O [cytosol] -> ADP [cytosol] + Cob(I)alamin [cytosol] + H+ [cytosol] + Phosphate [cytosol]
   Genes: btuC and btuD and btuF

64. CO2 transporter via diffusion (periplasm)
   CO2 [periplasm] <-> CO2 [cytosol]
   Genes: none (spontaneous)

65. Crotonobetaine transport via ABC system (periplasm)
   ATP [cytosol] + Crotonobetaine [periplasm] + H2O [cytosol] -> ADP [cytosol] + Crotonobetaine [cytosol] + H+ [cytosol] + Phosphate [cytosol]
   Genes: proV and proW and proX

66. Cronobetaine outward transport (H+ antiport)
   Crotonobetaine [periplasm] + H+ [periplasm] <-> Crotonobetaine [cytosol] + H+ [cytosol]
   Genes: proP

67. Coprogen transport via ABC system (periplasm)
   ATP [cytosol] + Coprogen [periplasm] + H2O [cytosol] -> ADP [cytosol] + Coprogen [cytosol] + H+ [cytosol] + Phosphate [cytosol]
   Genes: fhuB and fhuC and fhuD

68. M-diaminopimelic acid ABC transport (periplasm)
   Meso-2,6-Diaminoheptanedioate [periplasm] + ATP [cytosol] + H2O [cytosol] -> Meso-2,6-Diaminoheptanedioate [cytosol] + ADP [cytosol] + H+ [cytosol] + Phosphate [cytosol]
   Genes: fliY

69. Deoxycytidine transport in via proton symport (periplasm)
   Deoxycytidine [periplasm] + H+ [periplasm] -> Deoxycytidine [cytosol] + H+ [cytosol]
   Genes: nupG or nupC

70. Deoxyguanosine transport in via proton symport (periplasm)
   Deoxyguanosine [periplasm] + H+ [periplasm] -> Deoxyguanosine [cytosol] + H+ [cytosol]
   Genes: nupG

71. Dihydroxyacetone transport via facilitated diffusion (periplasm)
   Dihydroxyacetone [periplasm] <-> Dihydroxyacetone [cytosol]

72. D-serine transport in via proton symport (periplasm)
   H+ [periplasm] + D-Serine [periplasm] -> H+ [cytosol] + D-Serine [cytosol]
   Genes: cycA

73. Deoxyuridine transport in via proton symport (periplasm)
   Deoxyuridine [periplasm] + H+ [periplasm] -> Deoxyuridine [cytosol] + H+ [cytosol]
   Genes: nupC or nupG

74. D-lactate transport via proton symport (periplasm)
   H+ [periplasm] + D-Lactate [periplasm] <-> H+ [cytosol] + D-Lactate [cytosol]
   Genes: lldP

75. Deoxyinosine transport in via proton symport (periplasm)
   Deoxyinosine [periplasm] + H+ [periplasm] -> Deoxyinosine [cytosol] + H+ [cytosol]
   Genes: nupG

76. L cystine uptake via ABC system periplasm, EC 3.6.3.21
   ATP [cytosol] + L Cystine [periplasm] + H2O [cytosol] -> ADP [cytosol] + L Cystine [cytosol] + H+ [cytosol] + Phosphate [cytosol]

77. Cytidine transport in via proton symport (periplasm)
   Cytidine [periplasm] + H+ [periplasm] -> Cytidine [cytosol] + H+ [cytosol]
   Genes: nupG or nupC

78. Cytidine transport in via proton symport (periplasm)
   Cytidine [periplasm] + H+ [periplasm] <-> Cytidine [cytosol] + H+ [cytosol]
   Genes: xapB

79. Ethanolamine transport in via proton symport
   Ethanolamine [periplasm] + H+ [periplasm] -> Ethanolamine [cytosol] + H+ [cytosol]
   Genes: eutH

80. Ethanol reversible transport via proton symport (periplasm)
   Ethanol [periplasm] + H+ [periplasm] <-> Ethanol [cytosol] + H+ [cytosol]

81. Deoxyadenosine transport in via proton symport (periplasm)
   Deoxyadenosine [periplasm] + H+ [periplasm] -> Deoxyadenosine [cytosol] + H+ [cytosol]
   Genes: nupC or nupG

82. D-alanine transport in via proton symport (periplasm)
   D-Alanine [periplasm] + H+ [periplasm] -> D-Alanine [cytosol] + H+ [cytosol]
   Genes: cycA

83. Fructose-6-phosphate transport via phosphate antiport (periplasm)
   D-Fructose 6-phosphate [periplasm] + 2 Phosphate [cytosol] -> D-Fructose 6-phosphate [cytosol] + 2 Phosphate [periplasm]
   Genes: uhpT

84. Formaldehyde transport via diffusion (periplasm)
   Formaldehyde [periplasm] <-> Formaldehyde [cytosol]
   Genes: none (spontaneous)

85. Enterochelin transport (secretion)
   Enterochelin [cytosol] + H+ [periplasm] -> Enterochelin [periplasm] + H+ [cytosol]
   Genes: ybdA

86. Sn-glycerol-3-phosphocholine transport via ABC system (periplasm)
   ATP [cytosol] + Sn-Glycero-3-phosphocholine [periplasm] + H2O [cytosol] -> ADP [cytosol] + Sn-Glycero-3-phosphocholine [cytosol] + H+ [cytosol] + Phosphate [cytosol]
   Genes: ugpA and ugpB and ugpC and ugpE

87. Sn-glycerol-3-phosphoethanolamine transport via ABC system (periplasm)
   ATP [cytosol] + Sn-Glycero-3-phosphoethanolamine [periplasm] + H2O [cytosol] -> ADP [cytosol] + Sn-Glycero-3-phosphoethanolamine [cytosol] + H+ [cytosol] + Phosphate [cytosol]
   Genes: ugpA and ugpB and ugpC and ugpE

88. Sn-glycerol-3-phosphoglycerol transport via ABC system (periplasm)
   ATP [cytosol] + Glycerophosphoglycerol [periplasm] + H2O [cytosol] -> ADP [cytosol] + Glycerophosphoglycerol [cytosol] + H+ [cytosol] + Phosphate [cytosol]
   Genes: ugpA and ugpB and ugpC and ugpE

89. Sn-glycerol-3-phosphoethanolamine transport via ABC system (periplasm)
   ATP [cytosol] + Sn-Glycero-3-phospho-1-inositol [periplasm] + H2O [cytosol] -> ADP [cytosol] + Sn-Glycero-3-phospho-1-inositol [cytosol] + H+ [cytosol] + Phosphate [cytosol]
   Genes: ugpA and ugpB and ugpC and ugpE

90. Sn-glycerol-3-phosphoserine transport via ABC system (periplasm)
   ATP [cytosol] + Glycerophosphoserine [periplasm] + H2O [cytosol] -> ADP [cytosol] + Glycerophosphoserine [cytosol] + H+ [cytosol] + Phosphate [cytosol]
   Genes: ugpA and ugpB and ugpC and ugpE

91. Glucose-6-phosphate transport via phosphate antiport (periplasm)
   D-Glucose 6-phosphate [periplasm] + 2 Phosphate [cytosol] -> D-Glucose 6-phosphate [cytosol] + 2 Phosphate [periplasm]
   Genes: uhpT

92. L-fucose transport via proton symport (periplasm)
   L-Fucose [periplasm] + H+ [periplasm] <-> L-Fucose [cytosol] + H+ [cytosol]
   Genes: fucP

93. Fumarate transport via proton symport (2 H) (periplasm)
   Fumarate [periplasm] + 2 H+ [periplasm] -> Fumarate [cytosol] + 2 H+ [cytosol]
   Genes: dctA

94. Succinate:fumarate antiporter (periplasm)
   Fumarate [periplasm] + Succinate [cytosol] <-> Fumarate [cytosol] + Succinate [periplasm]
   Genes: dcuB or dcuC or dcuA or STM3599

95. Succinate transport via proton symport (2 H) (periplasm)
   2 H+ [periplasm] + Succinate [periplasm] -> 2 H+ [cytosol] + Succinate [cytosol]
   Genes: dctA

96. Citrate transport via succinate antiport (periplasm)
   Citrate [periplasm] + Succinate [cytosol] -> Citrate [cytosol] + Succinate [periplasm]
   Genes: citT

97. Succintate transport via proton symport (3 H) (periplasm)
   3 H+ [periplasm] + Succinate [periplasm] -> 3 H+ [cytosol] + Succinate [cytosol]
   Genes: dcuB or dcuA or STM3599

98. Succinate transport out via proton antiport (periplasm)
   H+ [periplasm] + Succinate [cytosol] -> H+ [cytosol] + Succinate [periplasm]

99. D-galactonate transport via proton symport (periplasm)
   D-Galactonate [periplasm] + H+ [periplasm] -> D-Galactonate [cytosol] + H+ [cytosol]
   Genes: dgoT

100. D-galactarte transport via proton symport, reversible (periplasm)
   D-Galactarate [periplasm] + H+ [periplasm] <-> D-Galactarate [cytosol] + H+ [cytosol]
   Genes: gudT

101. D-galacturonate transport via proton symport, reversible (periplasm)
   D-Galacturonate [periplasm] + H+ [periplasm] <-> D-Galacturonate [cytosol] + H+ [cytosol]
   Genes: STM3134

102. D-galactose transport via ABC system (periplasm), EC 3.6.3.17
   ATP [cytosol] + D-Galactose [periplasm] + H2O [cytosol] -> ADP [cytosol] + D-Galactose [cytosol] + H+ [cytosol] + Phosphate [cytosol]
   Genes: mglA and mglB and mglC

103. D-galactose transport in via proton symport (periplasm)
   D-Galactose [periplasm] + H+ [periplasm] -> D-Galactose [cytosol] + H+ [cytosol]
   Genes: galP

104. D-Glucosamine 6-phosphate transport via phosphate antiport (periplasm)
   D-Glucosamine 6-phosphate [periplasm] + 2 Phosphate [cytosol] -> D-Glucosamine 6-phosphate [cytosol] + 2 Phosphate [periplasm]
   Genes: uhpT

105. D-gluconate transport via proton symport, reversible (periplasm)
   D-Gluconate [periplasm] + H+ [periplasm] <-> D-Gluconate [cytosol] + H+ [cytosol]
   Genes: gntT or idnT or gntU

106. Glyceraldehyde facilitated diffusion (periplasm)
   D-Glyceraldehyde [periplasm] <-> D-Glyceraldehyde [cytosol]
   Genes: glpF

107. Glycine betaine transport via ABC system (periplasm)
   ATP [cytosol] + Glycine betaine [periplasm] + H2O [cytosol] -> ADP [cytosol] + Glycine betaine [cytosol] + H+ [cytosol] + Phosphate [cytosol]
   Genes: yehW and yehX and yehY and yehZ

108. D-glucarate transport via proton symport, reversible (periplasm)
   D-Glucarate [periplasm] + H+ [periplasm] <-> D-Glucarate [cytosol] + H+ [cytosol]
   Genes: gudT

109. Sn-Glycerol 3-phosphate transport via ABC system (periplasm), EC 3.6.3.20
   ATP [cytosol] + Glycerol 3-phosphate [periplasm] + H2O [cytosol] -> ADP [cytosol] + Glycerol 3-phosphate [cytosol] + H+ [cytosol] + Phosphate [cytosol]
   Genes: ugpA and ugpB and ugpC and ugpE

110. Glycerol-3-phosphate : phosphate antiporter (periplasm)
   Glycerol 3-phosphate [periplasm] + Phosphate [cytosol] -> Glycerol 3-phosphate [cytosol] + Phosphate [periplasm]
   Genes: glpT

111. D-glycerate transport via proton symport, reversible (periplasm)
   (R)-Glycerate [periplasm] + H+ [periplasm] <-> (R)-Glycerate [cytosol] + H+ [cytosol]
   Genes: gudT

112. D-glucuronate transport via proton symport, reversible (periplasm)
   D-Glucuronate [periplasm] + H+ [periplasm] <-> D-Glucuronate [cytosol] + H+ [cytosol]
   Genes: STM3134 or kdgT

113. D-glucose transport via ABC system (periplasm), EC 3.6.3.17
   ATP [cytosol] + D-Glucose [periplasm] + H2O [cytosol] -> ADP [cytosol] + D-Glucose [cytosol] + H+ [cytosol] + Phosphate [cytosol]
   Genes: mglA and mglB and mglC

114. D-glucose transport in via proton symport (periplasm)
   D-Glucose [periplasm] + H+ [periplasm] -> D-Glucose [cytosol] + H+ [cytosol]
   Genes: galP

115. Glycolate transport via proton symport, reversible (periplasm)
   Glycolate [periplasm] + H+ [periplasm] <-> Glycolate [cytosol] + H+ [cytosol]
   Genes: lldP

116. Glycolate transport via sodium symport (periplasm)
   Glycolate [periplasm] + Sodium [periplasm] -> Glycolate [cytosol] + Sodium [cytosol]
   Genes: yjcG

117. L-glutamine transport via ABC system (periplasm), EC 3.6.3.21
   ATP [cytosol] + L-Glutamine [periplasm] + H2O [cytosol] -> ADP [cytosol] + L-Glutamine [cytosol] + H+ [cytosol] + Phosphate [cytosol]
   Genes: glnH and glnP and glnQ

118. Glycerol transport via channel (periplasm)
   Glycerol [cytosol] <-> Glycerol [periplasm]
   Genes: glpF (can also be spontaneous)

119. Glycine transport in via proton symport (periplasm)
   Glycine [periplasm] + H+ [periplasm] -> Glycine [cytosol] + H+ [cytosol]
   Genes: cycA

120. L-glutamate transport via ABC system (periplasm), EC 3.6.3.21
   ATP [cytosol] + L-Glutamate [periplasm] + H2O [cytosol] -> ADP [cytosol] + L-Glutamate [cytosol] + H+ [cytosol] + Phosphate [cytosol]
   Genes: gltI and gltJ and gltK and gltL

121. L-glutamate transport via proton symport, reversible (periplasm)
   L-Glutamate [periplasm] + H+ [periplasm] <-> L-Glutamate [cytosol] + H+ [cytosol]
   Genes: gltP

122. Na+/glutamate symport (periplasm)
   L-Glutamate [periplasm] + Sodium [periplasm] -> L-Glutamate [cytosol] + Sodium [cytosol]
   Genes: gltS

123. Guanosine transport in via proton symport (periplasm)
   Guanosine [periplasm] + H+ [periplasm] -> Guanosine [cytosol] + H+ [cytosol]
   Genes: nupG

124. Guanine transport in via proton symport (periplasm)
   Guanine [periplasm] + H+ [periplasm] -> Guanine [cytosol] + H+ [cytosol]
   Genes: yicE

125. Guanine transport via diffusion (periplasm)
   Guanine [periplasm] <-> Guanine [cytosol]

126. H2O transport via diffusion (periplasm)
   H2O [periplasm] <-> H2O [cytosol]
   Genes: none (spontaneous)

127. H2s transport (periplasm)
   Hydrogen sulfide [cytosol] -> Hydrogen sulfide [periplasm]
   Genes: none (spontaneous)

128. L-homoserineserine efflux via proton symport
   H+ [periplasm] + L-Homoserine [cytosol] -> H+ [cytosol] + L-Homoserine [periplasm]
   Genes: ybiF or rthB

129. Hydrogen transport diffusion (periplasm)
   Hydrogen [periplasm] <-> Hydrogen [cytosol]
   Genes: none (spontaneous)

130. Hypoxanthine transport (periplasm)
   Hypoxanthine [periplasm] <-> Hypoxanthine [cytosol]

131. L-idonate transport via proton symport, reversible (periplasm), EC 3.6.3
   H+ [periplasm] + L-Idonate [periplasm] <-> H+ [cytosol] + L-Idonate [cytosol]
   Genes: idnT

132. L-isoleucine transport via ABC system (periplasm)
   ATP [cytosol] + H2O [cytosol] + L-Isoleucine [periplasm] -> ADP [cytosol] + H+ [cytosol] + L-Isoleucine [cytosol] + Phosphate [cytosol]
   Genes: livF and livG and livH and livJ and livM

133. L-isoleucine reversible transport via proton symport (periplasm)
   H+ [periplasm] + L-Isoleucine [periplasm] <-> H+ [cytosol] + L-Isoleucine [cytosol]
   Genes: brnQ

134. L-histidine transport via ABC system (periplasm), EC 3.6.3.21
   ATP [cytosol] + H2O [cytosol] + L-Histidine [periplasm] -> ADP [cytosol] + H+ [cytosol] + L-Histidine [cytosol] + Phosphate [cytosol]
   Genes: hisJ and hisM and hisP and hisQ

135. L-histidine reversible transport via proton symport (periplasm)
   H+ [periplasm] + L-Histidine [periplasm] <-> H+ [cytosol] + L-Histidine [cytosol]
   Genes: aroP

136. Inosine transport in via proton symport (periplasm)
   H+ [periplasm] + Inosine [periplasm] -> H+ [cytosol] + Inosine [cytosol]
   Genes: nupG

137. Inosine transport in via proton symport (periplasm)
   H+ [periplasm] + Inosine [periplasm] <-> H+ [cytosol] + Inosine [cytosol]
   Genes: xapB

138. KDO(2)-lipid IV A transport via ABC system (periplasm)
   ATP [cytosol] + H2O [cytosol] + KDO(2)-lipid IV(A) [cytosol] -> ADP [cytosol] + H+ [cytosol] + KDO(2)-lipid IV(A) [periplasm] + Phosphate [cytosol]
   Genes: msbA

139. Mannose-6-phosphate transport via phosphate antiport (periplasm)
   D-Mannose 6-phosphate [periplasm] + 2 Phosphate [cytosol] -> D-Mannose 6-phosphate [cytosol] + 2 Phosphate [periplasm]
   Genes: uhpT

140. L-leucine transport via ABC system (periplasm)
   ATP [cytosol] + H2O [cytosol] + L-Leucine [periplasm] -> ADP [cytosol] + H+ [cytosol] + L-Leucine [cytosol] + Phosphate [cytosol]
   Genes: (livF and livG and livH and livJ and livM) or (livF and livG and livH and livK and livM)

141. L-leucine reversible transport via proton symport (periplasm)
   H+ [periplasm] + L-Leucine [periplasm] <-> H+ [cytosol] + L-Leucine [cytosol]
   Genes: brnQ

142. D-methionine transport via ABC system (periplasm)
   ATP [cytosol] + H2O [cytosol] + D-Methionine [periplasm] -> ADP [cytosol] + H+ [cytosol] + D-Methionine [cytosol] + Phosphate [cytosol]
   Genes: yaeE and abc and yaeC

143. L-methionine S-oxide transport via ABC system (periplasm)
   ATP [cytosol] + H2O [cytosol] + L-Methionine Sulfoxide [periplasm] -> ADP [cytosol] + H+ [cytosol] + L-Methionine Sulfoxide [cytosol] + Phosphate [cytosol]

144. L-methionine R-oxide transport via ABC system (periplasm)
   ATP [cytosol] + H2O [cytosol] + L-methionine-R-sulfoxide [periplasm] -> ADP [cytosol] + H+ [cytosol] + L-methionine-R-sulfoxide [cytosol] + Phosphate [cytosol]

145. L-methionine transport via ABC system (periplasm)
   ATP [cytosol] + H2O [cytosol] + L-Methionine [periplasm] -> ADP [cytosol] + H+ [cytosol] + L-Methionine [cytosol] + Phosphate [cytosol]
   Genes: yaeE and abc and yaeC

146. Manganese (Mn+2) transport in via proton symport (periplasm)
   H+ [periplasm] + Manganese [periplasm] -> H+ [cytosol] + Manganese [cytosol]
   Genes: mntH

147. NMN permease (periplasm)
   NMN [periplasm] -> NMN [cytosol]
   Genes: pnuC

148. NMN transport via NMN glycohydrolase (periplasm), EC 3.2.2.14
   H2O [cytosol] + NMN [periplasm] -> H+ [cytosol] + Nicotinamide [cytosol] + Alpha-D-Ribose 5-phosphate [cytosol]

149. Nicotinic acid uptake (periplasm)
   Nicotinate [periplasm] -> Nicotinate [cytosol]

150. Orotate transport via proton symport (2 H) (periplasm)
   2 H+ [periplasm] + Orotate [periplasm] -> 2 H+ [cytosol] + Orotate [cytosol]
   Genes: dctA

151. Oxaloacetate transport via proton symport 2 H  periplasm
   2 H+ [periplasm] + Oxaloacetate [periplasm] -> 2 H+ [cytosol] + Oxaloacetate [cytosol]
   Genes: dctA

152. Phosphatidate transport via ABC system (n-C12:0, periplasm)
   ATP [cytosol] + H2O [cytosol] + 1,2-didodecanoyl-sn-glycerol 3-phosphate [cytosol] -> ADP [cytosol] + H+ [cytosol] + 1,2-didodecanoyl-sn-glycerol 3-phosphate [periplasm] + Phosphate [cytosol]
   Genes: msbA

153. Phosphatidate transport via ABC system (n-C14:0, periplasm)
   ATP [cytosol] + H2O [cytosol] + 1,2-ditetradecanoyl-sn-glycerol 3-phosphate [cytosol] -> ADP [cytosol] + H+ [cytosol] + 1,2-ditetradecanoyl-sn-glycerol 3-phosphate [periplasm] + Phosphate [cytosol]
   Genes: msbA

154. Phosphatidate transport via ABC system (n-C14:1, periplasm)
   ATP [cytosol] + H2O [cytosol] + 1,2-ditetradec-7-enoyl-sn-glycerol 3-phosphate [cytosol] -> ADP [cytosol] + H+ [cytosol] + 1,2-ditetradec-7-enoyl-sn-glycerol 3-phosphate [periplasm] + Phosphate [cytosol]
   Genes: msbA

155. Phosphatidate transport via ABC system (n-C16:0, periplasm)
   ATP [cytosol] + H2O [cytosol] + 1,2-dihexadecanoyl-sn-glycerol 3-phosphate [cytosol] -> ADP [cytosol] + H+ [cytosol] + 1,2-dihexadecanoyl-sn-glycerol 3-phosphate [periplasm] + Phosphate [cytosol]
   Genes: msbA